Viral infection effects on TEs in carcasses
Viral infection impacts transposable element transcript amounts in Drosophila. Marlène Roy, et al. Proc Natl Acad Sci U S A. 2020 Jun 2;117(22):12249-12257. PMC7275722, F4

Model for viral infection effects on TEs in carcasses. (A) In uninfected conditions, TEs are controlled by piRNAs and siRNAs. (B) Upon infection, the dsRNA uptake pathway allows the systemic spread of viral RNAs, and this machinery also opportunistically carries TE dsRNA intermediates and allows for their spread. This triggers the systemic production of virus-derived siRNAs as well as TE-derived siRNAs, which subsequently leads to the reduction of TE transcript amounts in carcasses. The uptaken TE RNAs are also substrates for piRNA synthesis, which strengthen TE posttranscriptional silencing. (C) In case the siRNA pathway is impaired (e.g., dcr2−/− mutant, or viral RNAi suppressor targeting Dcr-2), viral replication increases, and we propose that viral RNAs saturate the piRNA pathway, which is no longer available for TEs. This results in an increase in TE transcript amounts.

Candidate Drosophila melanogaster genes, from OCR of the figure and alias matching: Tes, Dcr-2, piwi, Der-2
